L-tyrosine degradation IV (to 4-methylphenol)

Organisms with evidence: Prunella vulgaris, Saccharomyces cerevisiae, Tapinella panuoides, Pseudomonas aeruginosa, Arabidopsis thaliana, Homo sapiens, Rattus norvegicus, Escherichia coli str. K-12 substr. MG1655, Bacillus subtilis, Clostridioides difficile ATCC 9689 = DSM 1296
Source: MetaCyc

Reactions in order:
1. L-tyrosine + 2-oxoglutarate <=> 3-(4-hydroxyphenyl)pyruvate + L-glutamate (EC 2.6.1.1, 2.6.1.57, 2.6.1.5, 2.6.1.27; TYROSINE-AMINOTRANSFERASE-RXN)
   enzyme: tyrosine aminotransferase [Prunella vulgaris], encoded by tat (A0A0U1ZFM1); cofactors: pyridoxal 5'-phosphate; located in cytosol
   enzyme: L-tyrosine transaminase, gene not recorded; activated by pyridoxal 5'-phosphate
   enzyme: L-tyrosine:2-oxoglutarate aminotransferase [Saccharomyces cerevisiae], encoded by ARO8 (YGL202W); cofactors: pyridoxal 5'-phosphate
   enzyme: L-tyrosine:2-oxoglutarate aminotransferase [Tapinella panuoides], encoded by atrD (B7STY2)
   enzyme: tyrosine aminotransferase [Pseudomonas aeruginosa], encoded by phhC (PA0870)
   enzyme: L-tyrosine:2-oxoglutarate aminotransferase [Saccharomyces cerevisiae], encoded by ARO9 (YHR137W)
   enzyme: L-tyrosine:2-oxoglutarate aminotransferase [Arabidopsis thaliana], encoded by TAA1 (At1g70560); located in cytoplasm
   enzyme: tyrosine aminotransferase, gene not recorded (protein subunit TAT 2); inhibited by α-aminooxy-β-phenylpropionate, (R)-3-(3,4-dihydroxyphenyl)lactate, carboxymethoxylamine
   enzyme: tyrosine aminotransferase [Homo sapiens], encoded by TAT (P17735); cofactors: pyridoxal 5'-phosphate
   enzyme: tyrosine aminotransferase [Rattus norvegicus], encoded by Tat (P04694); cofactors: pyridoxal 5'-phosphate
   enzyme: tyrosine aminotransferase [Escherichia coli], encoded by aspC (b0928); located in cytosol
   enzyme: tyrosine aminotransferase [Escherichia coli], encoded by tyrB (b4054); cofactors: pyridoxal 5'-phosphate; inhibited by 3-methyl-2-oxobutanoate, L-leucine, L-tyrosine; located in cytosol
   enzyme: tyrosine aminotransferase, gene not recorded (protein subunits of TAT1); inhibited by (R)-3-(3,4-dihydroxyphenyl)lactate, α-aminooxy-β-phenylpropionate, carboxymethoxylamine
   enzyme: tyrosine aminotransferase [Bacillus subtilis], encoded by aroJ
2. 2 3-(4-hydroxyphenyl)pyruvate + oxygen => 2 (4-hydroxyphenyl)acetate + 2 CO2 (EC 1.2.3.13; 1.2.3.13-RXN)
   enzyme: p-hydroxyphenylpyruvate oxidase, gene not recorded; cofactors: Mn2+, glutathione, FAD, Mg2+; inhibited by EDTA
3. (4-hydroxyphenyl)acetate + H+ => 4-methylphenol + CO2 (EC 4.1.1.83; 4.1.1.83-RXN)
   enzyme: 4-hydroxyphenylacetate decarboxylase [Clostridioides difficile ATCC 9689 = DSM 1296], encoded by hpdC (Q84F15) + hpdB (Q84F16); cofactors: a [4Fe-4S] iron-sulfur cluster; inhibited by oxygen (irreversible), 4-(hydroxyphenyl)acetamide (competitive)

Genes (13): tat, ARO8, atrD, phhC, ARO9, TAA1, TAT, Tat, aspC, tyrB, aroJ, hpdC, hpdB

Identifier: PWY-7514
Pathway class: L-tyrosine Degradation
Expected taxonomic range: Clostridia
